MNXR205017: reaction in the MetaNetX namespace

Reaction: N-acetyl-D-galactosamine + Ganglioside GM3 (d18:1/12:0) = Ganglioside GM2 (d18:1/12:0) + H2O
Mass and charge balanced.
Compounds:
- N-acetyl-D-galactosamine (MNXM1105933; chebi:28037), C8H15NO6, charge 0, SMILES CC(=O)N[C@H]1C(O)O[C@H](CO)[C@H](O)[C@@H]1O
- Ganglioside GM3 (d18:1/12:0) (MNXM1371873; hmdb:HMDB0004842), C53H96N2O21, charge 0, SMILES CCCCCCCCCCCCC/C=C/[C@@H](O)[C@H](CO[C@@H]1O[C@H](CO)[C@@H](O[C@@H]2O[C@H](CO)[C@H](O)[C@H](O[C@]3(C(=O)O)C[C@H](O)[C@@H](NC(C)=O)C([C@H](O)[C@H](O)CO)O3)[C@H]2O)[C@H](O)C1O)NC(=O)CCCCCCCCCCC
- Ganglioside GM2 (d18:1/12:0) (MNXM1371871; chebi:177482), C61H109N3O26, charge 0, SMILES CCCCCCCCCCCCC/C=C/[C@@H](O)[C@H](CO[C@@H]1O[C@H](CO)[C@@H](O[C@@H]2O[C@H](CO)[C@H](O[C@@H]3O[C@H](CO)[C@H](O)[C@H](O)[C@H]3NC(C)=O)[C@H](O[C@]3(C(=O)O)C[C@H](O)[C@@H](NC(C)=O)C([C@H](O)[C@H](O)CO)O3)[C@H]2O)[C@H](O)[C@H]1O)NC(=O)CCCCCCCCCCC
- H2O (WATER; mnx:WATER), H2O, charge 0, SMILES [H]O[H]

The same reaction in each source database:
- VMH HEXA1l: Water + N-acetyl-beta-D-galactosaminyl-(1->4)-[alpha-N-acetylneuraminosyl-(2->3)]-beta-D-galactosyl-beta-D-glucosyl-(11)-ceramide ani...  => N-acetyl-D-galactosamine + alpha-N-acetylneuraminosyl-(2->3)-beta-D-galactosyl-(1->4)-beta-D-glucosylceramide(1-)
- VMH HEXA3e: Water + N-acetyl-beta-D-galactosaminyl-(1->4)-[alpha-N-acetylneuraminosyl-(2->3)]-beta-D-galactosyl-beta-D-glucosyl-(11)-ceramide ani...  => N-acetyl-D-galactosamine + alpha-N-acetylneuraminosyl-(2->3)-beta-D-galactosyl-(1->4)-beta-D-glucosylceramide(1-)
- VMH HMR_0828: Water + N-acetyl-beta-D-galactosaminyl-(1->4)-[alpha-N-acetylneuraminosyl-(2->3)]-beta-D-galactosyl-beta-D-glucosyl-(11)-ceramide ani...  => N-acetyl-D-galactosamine + alpha-N-acetylneuraminosyl-(2->3)-beta-D-galactosyl-(1->4)-beta-D-glucosylceramide(1-)
